Organism: Influenza A virus (A/Texas/UR06-0195/2007(H1N1))
EC: 3.2.1.18
Specific function: Catalyzes the removal of terminal sialic acid residues from viral and cellular glycoconjugates. Cleaves off the terminal sialic acids on the glycosylated HA during virus budding to facilitate virus release. Additionally helps virus spread through the circulation by further removing sialic acids from the cell surface. These cleavages prevent self-aggregation and ensure the efficient spread of the progeny virus from cell to cell. Otherwise, infection would be limited to one round of replication. Described as a receptor-destroying enzyme because it cleaves a terminal sialic acid from the cellular receptors. May facilitate viral invasion of the upper airways by cleaving the sialic acid moieties on the mucin of the airway epithelial cells. Likely to plays a role in the budding process through its association with lipid rafts during intracellular transport. May additionally display a raft-association independent effect on budding. Plays a role in the determination of host range restriction on replication and virulence. Sialidase activity in late endosome/lysosome traffic seems to enhance virus replication.
Domains: Neur (PF00064)

Gene Ontology:
Biological process: carbohydrate metabolic process; viral budding from plasma membrane
Cellular component: integral to membrane; host cell plasma membrane; virion membrane
Molecular function: metal ion binding; exo-alpha-(2->3)-sialidase activity; exo-alpha-(2->6)-sialidase activity; exo-alpha-(2->8)-sialidase activity

Protein: Neuraminidase (gene NA, UniProt A8C8J7, HMDBP14246)